Curated chemical-gene interactions, Comparative Toxicogenomics Database
Organism: Homo sapiens

The compound results in decreased activity of protein:
- KCNH2 (PMID 28551711)

Effects on cell and tissue processes:
- the compound results in increased negative regulation of cell population proliferation, in A549 Cells (PMID 31982400)

Compound: cetalkonium chloride (MeSH C012817)
